Curated chemical-gene interactions, Comparative Toxicogenomics Database
Organism: Mus musculus

Effects on cell and tissue processes:
- [Atrazine affects lipid metabolic process] which results in increased abundance of the compound, in Liver (PMID 33485040)

Compound: 6-dehydrogingerdione (MeSH C555348)
